Putrescine biosynthesis via agmatine pathway in Escherichia fergusonii (strain ATCC 35469 / DSM 13698 / CCUG 18766 / IAM 14443 / JCM 21226 / LMG 7866 / NBRC 102419 / NCTC 12128 / CDC 0568-73)

Class: Amine and polyamine biosynthesis

Sub-pathway: putrescine from agmatine
Step 1 of 1: Agmatinase, gene speB (EFER_2871), UniProt B7LPE7, EC 3.5.3.11
  agmatine + H2O = urea + putrescine [RHEA:13929]
  Cofactors: Mn(2+)
  Evidence for the pathway: by sequence model
